Organism: Homo sapiens

Regulation collected from pathway and interaction resources:
1. Binding partners, no direction known: TSSK1B [HINT, HuRI, IntAct; PMID 32707033, 32296183]

Intercellular roles and location: intracellular

Target: FAM229B
Identifier: Q4G0N7
Protein name: Protein FAM229B